OLIGOSACCHARIDE-DIPHOSPHODOLICHOL (cpd27706) in ModelSEED biochemistry

formula C80H131O7P2R, charge -2, mass 3618.0; SMILES *OP(=O)([O-])OP(=O)([O-])OCCC(C)CC/C=C(/C)CC/C=C(/C)CC/C=C(/C)CC/C=C(/C)CC/C=C(/C)CC/C=C(/C)CC/C=C(/C)CC/C=C(/C)CC/C=C(/C)CC/C=C(/C)CC/C=C(/C)CC/C=C(/C)CC/C=C(\C)CC/C=C(\C)CCC=C(C)C

Synonyms: (glucosyl)3-(mannosyl)9-(N-acetylglucosaminyl)2-PP-Dol; (glucosyl)3-(mannosyl)9-(N-acetylglucosaminyl)2-diphosphodolichol; a (glucosyl)3-(mannosyl)9-(N-acetylglucosaminyl)2-PP-Dol; a (glucosyl)3-(mannosyl)9-(N-acetylglucosaminyl)2-diphosphodolichol; an oligosaccharide-diphosphodolichol; an {alpha-D-glucosyl-(1->2)-alpha-D-glucosyl-(1->3)-alpha-D-glucosyl-(1->3)-alpha-D-mannosyl-(1->2)-alpha-D-mannosyl-(1->2)-alpha-D-mannosyl-(1->3)-[alpha-D-mannosyl-(1->2)-alpha-D-mannosyl-(1->3)-[alpha-D-mannosyl-(1->2)-alpha-D-mannosyl-(1,6)]-alpha-D-mannosyl-(1,6)]-beta-D-mannosyl-(1->4)-N-acetyl-beta-D-glucosaminyl-(1->4)-N-acetyl-D-glucosaminyl}diphosphodolichol; dolichyl diphosphooligosaccharide; {alpha-D-glucosyl-(1->2)-alpha-D-glucosyl-(1->3)-alpha-D-glucosyl-(1->3)-alpha-D-mannosyl-(1->2)-alpha-D-mannosyl-(1->2)-alpha-D-mannosyl-(1->3)-[alpha-D-mannosyl-(1->2)-alpha-D-mannosyl-(1->3)-[alpha-D-mannosyl-(1->2)-alpha-D-mannosyl-(1,6)]-alpha-D-mannosyl-(1,6)]-beta-D-mannosyl-(1->4)-N-acetyl-beta-D-glucosaminyl-(1->4)-N-acetyl-D-glucosaminyl}diphosphodolichol

MetaCyc OLIGOSACCHARIDE-DIPHOSPHODOLICHOL

Formed in:
- CPD-166 + CPD-5170 <=> H+ + DOLICHOLP + OLIGOSACCHARIDE-DIPHOSPHODOLICHOL (rxn24099, EC 2.4.1.256)
Consumed in:
- OLIGOSACCHARIDE-DIPHOSPHODOLICHOL + Protein-L-Asparagine <=> H+ + Dolichyl diphosphate + Glycoprotein-Asn-oligosaccharides (rxn17504, EC 2.4.1.119, 2.4.99.18)
- H2O + OLIGOSACCHARIDE-DIPHOSPHODOLICHOL <=> 2 H+ + Oligosaccharide phosphate + DOLICHOLP (rxn18186, EC 3.6.1.44)
- OLIGOSACCHARIDE-DIPHOSPHODOLICHOL [inside] + Protein-L-Asparagine [inside] <=> H+ [inside] + Dolichyl diphosphate [outside] + Glycoprotein-Asn-oligosaccharides [inside] (rxn59289)